# Spondylocarpotarsal synostosis syndrome
KEGG disease H00499
Category: Congenital malformation

Spondylocarpotarsal synostosis syndrome (SCT) is an autosomal recessive disease characterized by the malsegmentation of vertebrae and the fusion of carpal and tarsal bones. Retinal anomalies and hearing loss are also observed. Spondylocarpotarsal synostosis syndrome is due to FLNB mutations.

Genes
  FLNB (nonsense mutation) (filamin B)

Pathways
  Focal adhesion (hsa04510)
  Integrin signaling (hsa04518)
  MAPK signaling pathway (hsa04010)

Networks
  Integrin signaling (nt06548)

Classification
  Human diseases in ICD-11 classification > 20 Developmental anomalies > Multiple developmental anomalies or syndromes > LD24  Syndromes with skeletal anomalies as a major feature
  Pathway-based classification of diseases > Cellular process > nt06548  Integrin signaling

Cross-references
  ICD-11: LD24.3
  MeSH: C535780
  OMIM: 272460

References
  Brunetti-Pierri N et al. Spondylocarpotarsal synostosis: long-term follow-up of a case due to FLNB mutations. Am J Med Genet A 146A:1230-3 (2008) PMID:18386804 [description, gene]
  Coelho KE et al. Three new cases of spondylocarpotarsal synostosis syndrome: clinical and radiographic studies. PMID:9557886
